GLP1R
Organism: Homo sapiens
Protein name: Glucagon-like peptide 1 receptor

Ligands in cell-cell communication lists:
1. GCG (Pro-glucagon): listed by Baccin 2019 (via LIANA), CellCall (via LIANA), CellChatDB (via LIANA), CellChatDB v2, CellPhoneDB v5, CellTalkDB, Cellinker (via LIANA), ConnectomeDB2025, Guide to Pharmacology (via LIANA), HPMR (via LIANA), LIANA consensus, LRdb, NicheNet v1, NicheNet v2, OmniPath ligrecextra, Pavlicev 2017, Qiao 2014, Ramilowski 2015, connectomeDB2020, iTALK; GCG signalling; secreted signaling; KEGG: hsa04080; Signaling by Pro-glucagon precursor; ligand-receptor; secreted ligand; literature supported; stimulation; PMID 11116211, 8404634, 7937318, 15528268, 26308095, 33027691, 34145245, 32690941, 19861722, 29877701, 18248821
2. CALM1 (Calmodulin-1): listed by CellTalkDB, LIANA consensus, LRdb, NicheNet v1, OmniPath ligrecextra, iTALK; predicted; PMID 32196115, 15670850
3. GNAS (Protein ALEX): listed by CellTalkDB, LIANA consensus, LRdb, OmniPath ligrecextra, Ramilowski 2015, iTALK; putative; PMID 32196115, 26272612, 35013280, 31915381, 32724086, 38346960, 34937906, 34145245, 32690941, 35217653, 34260945, 33177239, 33027691, 34547628, 33957078, 29466332
4. ADCYAP1 (Pituitary adenylate cyclase-activating polypeptide): listed by NicheNet v1; predicted
5. ADM (Pro-adrenomedullin): listed by NicheNet v1; predicted
6. ADM2 (Protein ADM2): listed by NicheNet v1; predicted
7. AVP (Vasopressin-neurophysin 2-copeptin): listed by NicheNet v1; predicted
8. CALCA (Calcitonin gene-related peptide 1): listed by NicheNet v1; predicted
9. CALCB (Calcitonin gene-related peptide 2): listed by NicheNet v1; predicted
10. CGA (Glycoprotein hormones alpha chain): listed by NicheNet v1; predicted
11. CRH (Corticotropin-releasing hormone): listed by NicheNet v1; predicted
12. Dihydrotestosterone: listed by MEBOCOST; metabolite receptor; PMID 31669915
13. FSHB (Follitropin subunit beta): listed by NicheNet v1; predicted
14. GHRH (Somatoliberin): listed by NicheNet v1; predicted
15. GIP (Gastric inhibitory polypeptide): listed by NicheNet v1; predicted
16. Guanosine diphosphate: listed by MetaLinksDB; metabolite binding; score 900
17. Guanosine triphosphate: listed by MetaLinksDB; metabolite binding; score 900
18. IAPP (Islet amyloid polypeptide): listed by NicheNet v1; predicted
19. INSL3 (Insulin-like 3): listed by NicheNet v1; predicted
20. LHB (Lutropin subunit beta): listed by NicheNet v1; predicted
21. NPS (Neuropeptide S): listed by NicheNet v1; predicted
22. POMC (Pro-opiomelanocortin): listed by NicheNet v1; predicted
23. PTH (Parathyroid hormone): listed by NicheNet v1; predicted
24. PTH2 (Tuberoinfundibular peptide of 39 residues): listed by NicheNet v1; predicted
25. PTHLH (Parathyroid hormone-related protein): listed by NicheNet v1; predicted
26. RLN1 (Prorelaxin H1): listed by NicheNet v1; predicted
27. RLN2 (Prorelaxin H2): listed by NicheNet v1; predicted
28. RLN3 (Relaxin-3): listed by NicheNet v1; predicted
29. SCT (Secretin): listed by NicheNet v1; predicted
30. TSHB (Thyrotropin subunit beta): listed by NicheNet v1; predicted
31. VIP (VIP peptides): listed by NicheNet v1; predicted